Organism: Bos taurus
Type: enzyme
EC: 7.1.1.2
General function: Energy production and conversion
Specific function: Core subunit of the mitochondrial membrane respiratory chain NADH dehydrogenase (Complex I) that is believed to belong to the minimal assembly required for catalysis. Complex I functions in the transfer of electrons from NADH to the respiratory chain. The immediate electron acceptor for the enzyme is believed to be ubiquinone.

Associated metabolites:
NAD; Ubiquinol; QH2; NADH; Ubiquinone; Ubiquinol-6

Protein: NADH dehydrogenase [ubiquinone] iron-sulfur protein 3, mitochondrial (gene NDUFS3, UniProt P23709, BMDBP00329)